Torres2019 - Contextualized P. pastoris GSMM under glucose growth and various oxygenation levels (BioModels MODEL1910040001): Pentose Phosphate Pathway
Organism: Komagataella pastoris
11 reactions and 15 genes.

reaction | equation | compartment | EC | gene rule | PMID
DRBK: Deoxyribokinase | ATP + Deoxyribose => H+ + ADP + 2-Deoxy-D-ribose 5-phosphate | cytosol | 2.7.1.15 | COBRAProtein176 [PAS_chr3_0604] | -
G6PDH2: glucose 6-phosphate dehydrogenase | NADP + alpha-D-Glucose 6-phosphate => H+ + NADPH + 6-phospho-D-glucono-1,5-lactone | cytosol | 1.1.1.49 | COBRAProtein777 [PAS_chr2-1_0308] | -
PGL: 6-phosphogluconolactonase | H2O + 6-phospho-D-glucono-1,5-lactone => H+ + 6-Phospho-D-gluconate | cytosol | 3.1.1.31 | COBRAProtein876 [PAS_chr1-1_0277] or COBRAProtein877 [PAS_chr3_1126] | -
GND: phosphogluconate dehydrogenase | NADP + 6-Phospho-D-gluconate => CO2 + NADPH + D-Ribulose 5-phosphate | cytosol | 1.1.1.44 | COBRAProtein804 [PAS_chr3_0277] | -
RPE: ribulose 5-phosphate 3-epimerase | D-Ribulose 5-phosphate <=> D-Xylulose 5-phosphate | cytosol | 5.1.3.1 | COBRAProtein921 [RPPA11109] or COBRAProtein922 [RPPA11110] | -
TKT1: transketolase | alpha-D-Ribose 5-phosphate + D-Xylulose 5-phosphate <=> Glyceraldehyde 3-phosphate + Sedoheptulose 7-phosphate | cytosol | 2.2.1.1 | COBRAProtein952 [PAS_chr1-4_0150] or COBRAProtein954 [PAS_chr3_0834] or COBRAProtein953 [PAS_chr3_0832] | -
TALA: transaldolase | Glyceraldehyde 3-phosphate + Sedoheptulose 7-phosphate <=> D-Fructose 6-phosphate + D-Erythrose 4-phosphate | cytosol | 2.2.1.2 | COBRAProtein945 [PAS_chr2-2_0337] or COBRAProtein946 [PAS_chr2-2_0338] | -
TKT2: transketolase | D-Xylulose 5-phosphate + D-Erythrose 4-phosphate <=> D-Fructose 6-phosphate + Glyceraldehyde 3-phosphate | cytosol | 2.2.1.1 | COBRAProtein952 [PAS_chr1-4_0150] or COBRAProtein954 [PAS_chr3_0834] or COBRAProtein953 [PAS_chr3_0832] | -
RPI: ribose-5-phosphate isomerase | D-Ribulose 5-phosphate => alpha-D-Ribose 5-phosphate | cytosol | 5.3.1.6 | COBRAProtein923 [PAS_chr4_0212] or COBRAProtein924 [PAS_chr4_0213] | -
PPM: phosphopentomutase | alpha-D-Ribose 1-phosphate <=> alpha-D-Ribose 5-phosphate | cytosol | 5.4.2.2 | COBRAProtein881 [PAS_chr1-4_0264] | -
RBK: ribokinase | ATP + D-Ribose => H+ + ADP + alpha-D-Ribose 5-phosphate | cytosol | 2.7.1.15 | COBRAProtein176 [PAS_chr3_0604] | -